Pathway figure: Hippo pathway regulation of advanced prostate cancer
Paper: The Hippo Pathway in Prostate Cancer. Omar Salem, et al. Cells. 2019 Apr;8(4):370. PMC6523349, F4
Possible Homo sapiens genes, matched automatically to the figure's text: RHOA, AR, PTEN, SMAD4, EZH2, ETV5, ETV4, ETV1, LATS2, MST1

Caption: The Hippo pathway regulation of advanced prostate cancer. a. During androgen deprivation, Wingless (WNT) signaling drives the nuclear translocation of YAP and AR, resulting in YAP and AR target gene induction []. Additionally, YAP and AR colocalize in the nucleus and induce gene expression independently from WNT signaling or androgen availability []. b. α3β1 integrin stimulates the kinase activity of Arg/Abl, which phosphorylates 190RhoGAP, resulting in the inhibition of RhoA GTPases. Consequently, YAP/TAZ are phosphorylated via LATS1 activity and/or actin rearrangement and retained in the cytoplasm. α3β1 loss results in the disruption of this signaling cascade, inducing prostate cellular migration and metastasis []. c. PTEN and SMAD4 activity loss results in YAP hyperactivation. YAP signaling induces the recruitment of inflammatory cells []. d. LAST2 impedes AR receptor activity and restricts the binding of AR to the prostate-specific antigen (PSA) promoter []. e. EZH2 and c-MYC cooperate to induce methylation and silencing of MST1, which might induce AR activity []. g. ETV1/4/5 activate TAZ, triggering metastasis via the induction of SH3BP1 [].
